A proposed model of the auxin–ethylene interactions that are controlled by ERF022 and LEC2 and that are involved in the induction of SE
ERF022 impacts the induction of somatic embryogenesis in Arabidopsis through the ethylene-related pathway. Katarzyna Nowak, et al. Planta. 2015;241(4):967-985. PMC4361773, F12

A proposed model of the auxin–ethylene interactions that are controlled by ERF022 and LEC2 and that are involved in the induction of SE. LEC2 expression is auxin stimulated (Ledwoń and Gaj ) and repressed by ethylene (present results, eFP browser). Conversely, ERF022 expression is repressed by auxin and stimulated by ethylene (present results). LEC2 activates the YUCCA (YUC) genes that are involved in auxin biosynthesis (Wójcikowska et al. ). ERF022 may enhance the auxin level through a positive regulatory interaction with LEC2 (present results). ERF022 may control ethylene signalling genes, ETR1 and ERF1 via the indirect inhibition of ethylene biosynthesis (ACS7). An ERF022-mediated decrease in ethylene production may result in the increased activity of ETR1 and inhibition of ERF1, which is consistent with the regulatory relations that were expected between ethylene, ETR1 receptor and ERF1 (Chen et al. ). Black lines with arrows indicate activation and black lines ending with bars indicate repression. Inferred functions with less experimental evidence are indicated by dashed lines

Automatic matches of the figure's words to Homo sapiens gene names (unchecked): ETF1, MECR, ADGRL1
